# Pyrroline-5-carboxylate reductase 3 (gene PYCRL, UniProt Q58D08, BMDBP01016)

Organism: Bos taurus
Type: enzyme
EC: 1.5.1.2
General function: Amino acid transport and metabolism
Specific function: Enzyme that catalyzes the last step in proline biosynthesis. Proline is synthesized from either glutamate or ornithine; both are converted to pyrroline-5-carboxylate (P5C), and then to proline via pyrroline-5-carboxylate reductases (PYCRs). PYCRL is exclusively linked to the conversion of ornithine to proline.

## Associated metabolites
L-Proline; NADP; NAD; 1-Pyrroline-5-carboxylic acid

## Pathways
Amino-acid biosynthesis; L-proline biosynthesis; L-proline from L-glutamate 5-semialdehyde: step 1/1